Regulon: SoxR regulon
Organism: Stenotrophomonas maltophilia K279a
Source: RegPrecise 3
Regulator type: Transcription factor
Regulation mode: activator (repressor)
Size: 10 genes in 5 operons
Method: comparative genomics reconstruction; positions are relative to the first gene's start codon
Biological process: Superoxide stress response
Effector: Paraquat
Regulator family: MerR
Regulator locus tag: Smlt1084
Regulog: SoxR - Xanthomonadales

Regulated operons:
- PF01042. Site: ACCTCAACCGGGGTTGAGGT at -55 (score 5.8). Genes: PF01042 (Smlt2940): Endoribonuclease L-PSP.
- mexE-mexF-PF00106-oprN. Site: ACCTCGACCATGGTTGAGGT at -140 (score 5.8). Genes: mexE (Smlt1830): RND transporter, membrane fusion protein; mexF (Smlt1831): RND transporter, membrane fusion protein; PF00106 (Smlt1832): oxidoreductase, short-chain dehydrogenase/reductase family; oprN (Smlt1833): RND transporter, outer membrane protein.
- sodA-PF01613-Smlt2830. Site: ACCTCAACCAATGTTGAGGT at -76 (score 6.1). Genes: sodA (Smlt2828): Manganese superoxide dismutase (EC 1.15.1.1); PF01613 (Smlt2829): Putative flavin reductase; Smlt2830: Tetratricopeptide repeat protein.
- PF07690. Site: ACCTCAACTGCAGTTGAGGT at -23 (score 6.3). Genes: PF07690 (Smlt1083): Permease of the major facilitator superfamily.
- soxR. Site: ACCTCAACTGCAGTTGAGGT at -26 (score 6.3). Genes: soxR (Smlt1084): Redox-sensitive transcriptional activator, MerR family.
